MMP8: pathway-derived functional interactions
Reactome functional interaction network. Organism: Homo sapiens.

- MMP8 acts on [catalysis] ACTA1, ACTA2, ACTB, ACTBL2, ACTC1, ACTG1, ACTG2, ACTR2, BCAN, CDH1, CDH3, CTNNA1, CTNNA2, CTNNB1, JUP.
- MMP8 is acted on by [catalysis] ELANE, KLK2, PLG, PRSS1.